Nakano2010_Synaptic_Plasticity (BioModels MODEL1101170000) (part 3 of 3)

Publication: PMID 20169176

This is an SBML version of the model described in: A kinetic model of dopamine- and calcium-dependent striatal synaptic plasticity.
Nakano T, Doi T, Yoshimoto J, Doya K. PLoS Comput Biol. 2010 Feb 12;6(2):e1000670. PMID: 20169176 ; DOI: 10.1371/journal.pcbi.1000670
Abstract:
Corticostriatal synapse plasticity of medium spiny neurons is regulated by glutamate input from the cortex and dopamine input from the substantia nigra. While cortical stimulation alone results in long-term depression (LTD), the combination with dopamine switches LTD to long-term potentiation (LTP), which is known as dopamine-dependent plasticity. LTP is also induced by cortical stimulation in magnesium-free solution, which leads to massive calcium influx through NMDA-type receptors and is regarded as calcium-dependent plasticity. Signaling cascades in the corticostriatal spines are currently under investigation. However, because of the existence of multiple excitatory and inhibitory pathways with loops, the mechanisms regulating the two types of plasticity remain poorly understood. A signaling pathway model of spines that express D1-type dopamine receptors was constructed to analyze the dynamic mechanisms of dopamine- and calcium-dependent plasticity. The model incorporated all major signaling molecules, including dopamine- and cyclic AMP-regulated phosphoprotein with a molecular weight of 32 kDa (DARPP32), as well as AMPA receptor trafficking in the post-synaptic membrane. Simulations with dopamine and calcium inputs reproduced dopamine- and calcium-dependent plasticity. Further in silico experiments revealed that the positive feedback loop consisted of protein kinase A (PKA), protein phosphatase 2A (PP2A), and the phosphorylation site at threonine 75 of DARPP-32 (Thr75) served as the major switch for inducing LTD and LTP. Calcium input modulated this loop through the PP2B (phosphatase 2B)-CK1 (casein kinase 1)-Cdk5 (cyclin-dependent kinase 5)-Thr75 pathway and PP2A, whereas calcium and dopamine input activated the loop via PKA activation by cyclic AMP (cAMP). The positive feedback loop displayed robust bi-stable responses following changes in the reaction parameters. Increased basal dopamine levels disrupted this dopamine-dependent plasticity. The present model elucidated the mechanisms involved in bidirectional regulation of corticostriatal synapses and will allow for further exploration into causes and therapies for dysfunctions such as drug addiction.
The model was encoded from the supplemental material accompanying the article.
The stimuli used in the article are hard to implement in SBML, so right now the model does not reproduce the results given in the article.
Originally created by libAntimony v1.4 (using libSBML 3.4.1)

147. CK1p_D_formation: CK1p [spine] + D [spine] <=> CK1p_D [spine]
   rate = spine * (kf_enz(kcat_CK1p_D, KM_CK1p_D) * CK1p * D - kb_enz(kcat_CK1p_D) * CK1p_D)
148. CK1p_D137_release: CK1p_D [spine] => CK1p [spine] + D137 [spine]
   rate = spine * kcat_CK1p_D * CK1p_D
149. CK1p_D34_formation: CK1p [spine] + D34 [spine] <=> CK1p_D34 [spine]
   rate = spine * (kf_enz(kcat_CK1p_D34, KM_CK1p_D34) * CK1p * D34 - kb_enz(kcat_CK1p_D34) * CK1p_D34)
150. CK1p_D34_137_release: CK1p_D34 [spine] => CK1p [spine] + D34_137 [spine]
   rate = spine * kcat_CK1p_D34 * CK1p_D34
151. CK1p_D75_formation: CK1p [spine] + D75 [spine] <=> CK1p_D75 [spine]
   rate = spine * (kf_enz(kcat_CK1p_D75, KM_CK1p_D75) * CK1p * D75 - kb_enz(kcat_CK1p_D75) * CK1p_D75)
152. CK1p_D75_137_release: CK1p_D75 [spine] => CK1p [spine] + D75_137 [spine]
   rate = spine * kcat_CK1p_D75 * CK1p_D75
153. CK1p_D34_75_formation: CK1p [spine] + D34_75 [spine] <=> CK1p_D34_75 [spine]
   rate = spine * (kf_enz(kcat_CK1p_D34_75, KM_CK1p_D34_75) * CK1p * D34_75 - kb_enz(kcat_CK1p_D34_75) * CK1p_D34_75)
154. CK1p_D34_75_137_release: CK1p_D34_75 [spine] => CK1p [spine] + D34_75_137 [spine]
   rate = spine * kcat_CK1p_D34_75 * CK1p_D34_75
155. CK1p_CDK5_formation: CK1p [spine] + CDK5 [spine] <=> CK1p_CDK5 [spine]
   rate = spine * (kf_enz(kcat_CK1p_CDK5, KM_CK1p_CDK5) * CK1p * CDK5 - kb_enz(kcat_CK1p_CDK5) * CK1p_CDK5)
156. CK1p_CDK5p_release: CK1p_CDK5 [spine] => CK1p [spine] + CDK5p [spine]
   rate = spine * kcat_CK1p_CDK5 * CK1p_CDK5
157. CDK5p_D_formation: CDK5p [spine] + D [spine] <=> CDK5p_D [spine]
   rate = spine * (kf_enz(kcat_CDK5p_D, KM_CDK5p_D) * CDK5p * D - kb_enz(kcat_CDK5p_D) * CDK5p_D)
158. CDK5p_D75_release: CDK5p_D [spine] => CDK5p [spine] + D75 [spine]
   rate = spine * kcat_CDK5p_D * CDK5p_D
159. CDK5p_D34_formation: CDK5p [spine] + D34 [spine] <=> CDK5p_D34 [spine]
   rate = spine * (kf_enz(kcat_CDK5p_D34, KM_CDK5p_D34) * CDK5p * D34 - kb_enz(kcat_CDK5p_D34) * CDK5p_D34)
160. CDK5p_D34_75_release: CDK5p_D34 [spine] => CDK5p [spine] + D34_75 [spine]
   rate = spine * kcat_CDK5p_D34 * CDK5p_D34
161. CDK5p_D137_formation: CDK5p [spine] + D137 [spine] <=> CDK5p_D137 [spine]
   rate = spine * (kf_enz(kcat_CDK5p_D137, KM_CDK5p_D137) * CDK5p * D137 - kb_enz(kcat_CDK5p_D137) * CDK5p_D137)
162. CDK5p_D75_137_release: CDK5p_D137 [spine] => CDK5p [spine] + D75_137 [spine]
   rate = spine * kcat_CDK5p_D137 * CDK5p_D137
163. CDK5p_D34_137_formation: CDK5p [spine] + D34_137 [spine] <=> CDK5p_D34_137 [spine]
   rate = spine * (kf_enz(kcat_CDK5p_D34_137, KM_CDK5p_D34_137) * CDK5p * D34_137 - kb_enz(kcat_CDK5p_D34_137) * CDK5p_D34_137)
164. CDK5p_D34_75_137_release: CDK5p_D34_137 [spine] => CDK5p [spine] + D34_75_137 [spine]
   rate = spine * kcat_CDK5p_D34_137 * CDK5p_D34_137
165. PP2C_D137_formation: PP2C [spine] + D137 [spine] <=> PP2C_D137 [spine]
   rate = spine * (kf_enz(kcat_PP2C_D137, KM_PP2C_D137) * PP2C * D137 - kb_enz(kcat_PP2C_D137) * PP2C_D137)
166. PP2C_D_release: PP2C_D137 [spine] => PP2C [spine] + D [spine]
   rate = spine * kcat_PP2C_D137 * PP2C_D137
167. PP2C_D34_137_formation: PP2C [spine] + D34_137 [spine] <=> PP2C_D34_137 [spine]
   rate = spine * (kf_enz(kcat_PP2C_D34_137, KM_PP2C_D34_137) * PP2C * D34_137 - kb_enz(kcat_PP2C_D34_137) * PP2C_D34_137)
168. PP2C_D34_release: PP2C_D34_137 [spine] => PP2C [spine] + D34 [spine]
   rate = spine * kcat_PP2C_D34_137 * PP2C_D34_137
169. PP2C_D75_137_formation: PP2C [spine] + D75_137 [spine] <=> PP2C_D75_137 [spine]
   rate = spine * (kf_enz(kcat_PP2C_D75_137, KM_PP2C_D75_137) * PP2C * D75_137 - kb_enz(kcat_PP2C_D75_137) * PP2C_D75_137)
170. PP2C_D75_release: PP2C_D75_137 [spine] => PP2C [spine] + D75 [spine]
   rate = spine * kcat_PP2C_D75_137 * PP2C_D75_137
171. PP2C_D34_75_137_formation: PP2C [spine] + D34_75_137 [spine] <=> PP2C_D34_75_137 [spine]
   rate = spine * (kf_enz(kcat_PP2C_D34_75_137, KM_PP2C_D34_75_137) * PP2C * D34_75_137 - kb_enz(kcat_PP2C_D34_75_137) * PP2C_D34_75_137)
172. PP2C_D34_75_release: PP2C_D34_75_137 [spine] => PP2C [spine] + D34_75 [spine]
   rate = spine * kcat_PP2C_D34_75_137 * PP2C_D34_75_137
173. bind_D1R__DA: D1R [spine] + DA [extra_cellular] <=> D1R_DA [spine]
   rate = spine * (kf_D1R__DA * D1R * DA - kb_D1R__DA * D1R_DA)
174. bind_D1R_Gs__DA: D1R_Gs [spine] + DA [extra_cellular] <=> D1R_DA_Gs [spine]
   rate = spine * (kf_D1R_Gs__DA * D1R_Gs * DA - kb_D1R_Gs__DA * D1R_DA_Gs)
175. bind_D1R__Gs_GDP: D1R [spine] + Gs_GDP [spine] <=> D1R_Gs [spine]
   rate = spine * (kf_D1R__Gs_GDP * D1R * Gs_GDP - kb_D1R__Gs_GDP * D1R_Gs)
176. bind_D1R_DA__Gs_GDP: D1R_DA [spine] + Gs_GDP [spine] <=> D1R_DA_Gs [spine]
   rate = spine * (kf_D1R_DA__Gs_GDP * D1R_DA * Gs_GDP - kb_D1R_DA__Gs_GDP * D1R_DA_Gs)
177. bind_D1R_DA_Gs: D1R_DA_Gs [spine] => D1R_DA [spine] + Gsa_GTP [spine] + bc [spine]
   rate = spine * (kf_D1R_DA_Gs * D1R_DA_Gs - kb_D1R_DA_Gs * D1R_DA * Gsa_GTP * bc)
178. bind_Gs_GTP: Gs_GTP [spine] => Gs_GDP [spine]
   rate = spine * (kf_Gs_GTP * Gs_GTP - kb_Gs_GTP * Gs_GDP)
179. bind_Gsa_GDP__bc: Gsa_GDP [spine] + bc [spine] => Gs_GDP [spine]
   rate = spine * (kf_Gsa_GDP__bc * Gsa_GDP * bc - kb_Gsa_GDP__bc * Gs_GDP)
180. bind_AC__Ca: AC [spine] + Ca [spine] <=> AC_Ca [spine]
   rate = spine * (kf_AC__Ca * AC * Ca - kb_AC__Ca * AC_Ca)
181. bind_AC__Gsa_GTP: AC [spine] + Gsa_GTP [spine] <=> AC_Gsa [spine]
   rate = spine * (kf_AC__Gsa_GTP * AC * Gsa_GTP - kb_AC__Gsa_GTP * AC_Gsa)
182. bind_AC_Ca__Gsa_GTP: AC_Ca [spine] + Gsa_GTP [spine] <=> ACGsa_Ca [spine]
   rate = spine * (kf_AC_Ca__Gsa_GTP * AC_Ca * Gsa_GTP - kb_AC_Ca__Gsa_GTP * ACGsa_Ca)
183. bind_AC_Gsa__ATP: AC_Gsa [spine] + ATP [spine] <=> AC_Gsa_ATP [spine]
   rate = spine * (kf_AC_Gsa__ATP * AC_Gsa * ATP - kb_AC_Gsa__ATP * AC_Gsa_ATP)
184. bind_ACGsa_Ca__ATP: ACGsa_Ca [spine] + ATP [spine] <=> ACGsa_Ca_ATP [spine]
   rate = spine * (kf_ACGsa_Ca__ATP * ACGsa_Ca * ATP - kb_ACGsa_Ca__ATP * ACGsa_Ca_ATP)
185. bind_AC_Gsa_ATP: AC_Gsa_ATP [spine] <=> cAMP [spine] + AC_Gsa [spine]
   rate = spine * (kf_AC_Gsa_ATP * AC_Gsa_ATP - kb_AC_Gsa_ATP * cAMP * AC_Gsa)
186. bind_ACGsa_Ca_ATP: ACGsa_Ca_ATP [spine] <=> cAMP [spine] + ACGsa_Ca [spine]
   rate = spine * (kf_ACGsa_Ca_ATP * ACGsa_Ca_ATP - kb_ACGsa_Ca_ATP * cAMP * ACGsa_Ca)
187. bind_PDE1__CaM: PDE1 [spine] + CaM [spine] <=> PDE1_CaM [spine]
   rate = spine * (kf_PDE1__CaM * PDE1 * CaM - kb_PDE1__CaM * PDE1_CaM)
188. bind_PDE2_p: PDE2_p [spine] => PDE2 [spine]
   rate = spine * (kf_PDE2_p * PDE2_p - kb_PDE2_p * PDE2)
189. bind_R2C2__cAMP: R2C2 [spine] + 2 cAMP [spine] <=> R2C2_cAMP2 [spine]
   rate = spine * (kf_R2C2__cAMP * R2C2 * cAMP^2 - kb_R2C2__cAMP * R2C2_cAMP2)
190. bind_R2C2_cAMP2__cAMP: R2C2_cAMP2 [spine] + 2 cAMP [spine] <=> R2C2_cAMP4 [spine]
   rate = spine * (kf_R2C2_cAMP2__cAMP * R2C2_cAMP2 * cAMP^2 - kb_R2C2_cAMP2__cAMP * R2C2_cAMP4)
191. bind_R2C2_cAMP4: R2C2_cAMP4 [spine] <=> 2 PKA_act [spine] + R2_cAMP4 [spine]
   rate = spine * (kf_R2C2_cAMP4 * R2C2_cAMP4 - kb_R2C2_cAMP4 * PKA_act^2 * R2_cAMP4)
192. bind_PKA_act__D75: PKA_act [spine] + D75 [spine] <=> PKA_D75 [spine]
   rate = spine * (kf_PKA_act__D75 * PKA_act * D75 - kb_PKA_act__D75 * PKA_D75)
193. bind_PKA_act__D75_137: PKA_act [spine] + D75_137 [spine] <=> PKA_D75_137 [spine]
   rate = spine * (kf_PKA_act__D75_137 * PKA_act * D75_137 - kb_PKA_act__D75_137 * PKA_D75_137)
194. bind_PP1_I1: PP1_I1 [spine] => PP1_act [spine] + I1 [spine]
   rate = spine * (kf_PP1_I1 * PP1_I1 - kb_PP1_I1 * PP1_act * I1)
195. bind_PP1_act__I1_p: PP1_act [spine] + I1_p [spine] <=> PP1_I1_p [spine]
   rate = spine * (kf_PP1_act__I1_p * PP1_act * I1_p - kb_PP1_act__I1_p * PP1_I1_p)
196. bind_PP1_act__D34: PP1_act [spine] + D34 [spine] <=> PP1_D34 [spine]
   rate = spine * (kf_PP1_act__D34 * PP1_act * D34 - kb_PP1_act__D34 * PP1_D34)
197. bind_PP1_act__D34_75: PP1_act [spine] + D34_75 [spine] <=> PP1_D34_75 [spine]
   rate = spine * (kf_PP1_act__D34_75 * PP1_act * D34_75 - kb_PP1_act__D34_75 * PP1_D34_75)
198. bind_PP1_act__D34_137: PP1_act [spine] + D34_137 [spine] <=> PP1_D34_137 [spine]
   rate = spine * (kf_PP1_act__D34_137 * PP1_act * D34_137 - kb_PP1_act__D34_137 * PP1_D34_137)
199. bind_PP1_act__D34_75_137: PP1_act [spine] + D34_75_137 [spine] <=> PP1_D34_75_137 [spine]
   rate = spine * (kf_PP1_act__D34_75_137 * PP1_act * D34_75_137 - kb_PP1_act__D34_75_137 * PP1_D34_75_137)
200. bind_PP1_D: PP1_D [spine] => PP1_act [spine] + D [spine]
   rate = spine * (kf_PP1_D * PP1_D - kb_PP1_D * PP1_act * D)
201. bind_PP1_D75: PP1_D75 [spine] => PP1_act [spine] + D75 [spine]
   rate = spine * (kf_PP1_D75 * PP1_D75 - kb_PP1_D75 * PP1_act * D75)
202. bind_PP1_D137: PP1_D137 [spine] => PP1_act [spine] + D137 [spine]
   rate = spine * (kf_PP1_D137 * PP1_D137 - kb_PP1_D137 * PP1_act * D137)
203. bind_PP1_D75_137: PP1_D75_137 [spine] => PP1_act [spine] + D75_137 [spine]
   rate = spine * (kf_PP1_D75_137 * PP1_D75_137 - kb_PP1_D75_137 * PP1_act * D75_137)
204. bind_PP2A_B1__Ca: PP2A_B1 [spine] + 2 Ca [spine] <=> PP2A_B1_2Ca [spine]
   rate = spine * (kf_PP2A_B1__Ca * PP2A_B1 * Ca^2 - kb_PP2A_B1__Ca * PP2A_B1_2Ca)
205. bind_PP2A_B2p: PP2A_B2p [spine] => PP2A_B2 [spine]
   rate = spine * (kf_PP2A_B2p * PP2A_B2p - kb_PP2A_B2p * PP2A_B2)
206. bind_PP2A__PP2A_B2p: PP2A [spine] + PP2A_B2p [spine] <=> PP2A_PKA [spine]
   rate = spine * (kf_PP2A__PP2A_B2p * PP2A * PP2A_B2p - kb_PP2A__PP2A_B2p * PP2A_PKA)
207. bind_PP2A__PP2A_B1_2Ca: PP2A [spine] + PP2A_B1_2Ca [spine] <=> PP2A_Ca [spine]
   rate = spine * (kf_PP2A__PP2A_B1_2Ca * PP2A * PP2A_B1_2Ca - kb_PP2A__PP2A_B1_2Ca * PP2A_Ca)
208. bind_Ca__CaNAB: Ca [spine] + CaNAB [spine] <=> CaNAB_Ca2 [spine]
   rate = spine * (kf_Ca__CaNAB * Ca * CaNAB - kb_Ca__CaNAB * CaNAB_Ca2)
209. bind_Ca__CaNAB_Ca2: Ca [spine] + CaNAB_Ca2 [spine] <=> CaNAB_Ca4 [spine]
   rate = spine * (kf_Ca__CaNAB_Ca2 * Ca * CaNAB_Ca2 - kb_Ca__CaNAB_Ca2 * CaNAB_Ca4)
210. bind_CaM_Ca2__CaNAB_Ca4: CaM_Ca2 [spine] + CaNAB_Ca4 [spine] <=> CaM_Ca2_CaNAB_Ca4 [spine]
   rate = spine * (kf_CaM_Ca2__CaNAB_Ca4 * CaM_Ca2 * CaNAB_Ca4 - kb_CaM_Ca2__CaNAB_Ca4 * CaM_Ca2_CaNAB_Ca4)
211. bind_CaM_Ca3__CaNAB_Ca4: CaM_Ca3 [spine] + CaNAB_Ca4 [spine] <=> CaM_Ca3_CaNAB_Ca4 [spine]
   rate = spine * (kf_CaM_Ca3__CaNAB_Ca4 * CaM_Ca3 * CaNAB_Ca4 - kb_CaM_Ca3__CaNAB_Ca4 * CaM_Ca3_CaNAB_Ca4)
212. bind_CaM_Ca4__CaNAB_Ca4: CaM_Ca4 [spine] + CaNAB_Ca4 [spine] <=> CaM_Ca4_CaNAB_Ca4 [spine]
   rate = spine * (kf_CaM_Ca4__CaNAB_Ca4 * CaM_Ca4 * CaNAB_Ca4 - kb_CaM_Ca4__CaNAB_Ca4 * CaM_Ca4_CaNAB_Ca4)
213. bind_CaMKII: CaMKII [spine] => CaMKII_Thr286 [spine]
   rate = spine * (kf_CaMKII * CaMKII - kb_CaMKII * CaMKII_Thr286)
214. bind_CaMKII__CaM: CaMKII [spine] + CaM [spine] <=> CaMKII_CaM [spine]
   rate = spine * (kf_CaMKII__CaM * CaMKII * CaM - kb_CaMKII__CaM * CaMKII_CaM)
215. bind_CaMKII_Thr286__CaM: CaMKII_Thr286 [spine] + CaM [spine] <=> CaMKII_Thr286p_CaM [spine]
   rate = spine * (kf_CaMKII_Thr286__CaM * CaMKII_Thr286 * CaM - kb_CaMKII_Thr286__CaM * CaMKII_Thr286p_CaM)
216. bind_CaM__Ca: CaM [spine] + Ca [spine] <=> CaM_Ca2 [spine]
   rate = spine * (kf_CaM__Ca * CaM * Ca - kb_CaM__Ca * CaM_Ca2)
217. bind_CaM_Ca2__Ca: CaM_Ca2 [spine] + Ca [spine] <=> CaM_Ca3 [spine]
   rate = spine * (kf_CaM_Ca2__Ca * CaM_Ca2 * Ca - kb_CaM_Ca2__Ca * CaM_Ca3)
218. bind_CaM_Ca3__Ca: CaM_Ca3 [spine] + Ca [spine] <=> CaM_Ca4 [spine]
   rate = spine * (kf_CaM_Ca3__Ca * CaM_Ca3 * Ca - kb_CaM_Ca3__Ca * CaM_Ca4)
219. bind_GluR: GluR [spine] => IR [spine] + Anchor [spine]
   rate = spine * (kf_GluR * GluR - kb_GluR * IR * Anchor)
220. bind_IR__Anchor: IR [spine] + Anchor [spine] <=> GluR_831p_845p [spine]
   rate = spine * (kf_IR__Anchor * IR * Anchor - kb_IR__Anchor * GluR_831p_845p)
221. bind_GluR_I: GluR_I [spine] <=> Bulk_AMPAR [spine]
   rate = spine * (kf_GluR_I * GluR_I - kb_GluR_I * Bulk_AMPAR)
222. bind_GluR_I_845p: GluR_I_845p [spine] => Bulk_AMPAR [spine]
   rate = spine * (kf_GluR_I_845p * GluR_I_845p - kb_GluR_I_845p * Bulk_AMPAR)
223. bind_GluR_I_831p_845p: GluR_I_831p_845p [spine] => Bulk_AMPAR [spine]
   rate = spine * (kf_GluR_I_831p_845p * GluR_I_831p_845p - kb_GluR_I_831p_845p * Bulk_AMPAR)
224. bind_CK1: CK1 [spine] => CK1p [spine]
   rate = spine * (kf_CK1 * CK1 - kb_CK1 * CK1p)
225. bind_CDK5p: CDK5p [spine] => CDK5 [spine]
   rate = spine * (kf_CDK5p * CDK5p - kb_CDK5p * CDK5)

Rules and equations
- tot_CaM_CaMKII = 0.02
- tot_autonomous_CaMKII = 0.34
- CaMKII_act = 0.36

Functions
- kf_enz(kcat, KM) = 5 * kcat / KM
- kb_enz(kcat) = 4 * kcat

Parameters
kcat_PKA_act_I1 = 1.4; KM_PKA_act_I1 = 5; kcat_PKA_act_PP2A = 1.2; KM_PKA_act_PP2A = 1; kcat_PKA_act_D = 2.7; KM_PKA_act_D = 2.4; kcat_PKA_act_D137 = 2.7; KM_PKA_act_D137 = 2.4; kcat_PKA_act_GluR = 1; KM_PKA_act_GluR = 2; kcat_PKA_act_GluR_I = 1; KM_PKA_act_GluR_I = 2
kcat_PKA_act_PDE2 = 9; KM_PKA_act_PDE2 = 7.5; kcat_PDE1_cAMP = 9; KM_PDE1_cAMP = 39.7; kcat_PDE1_CaM_cAMP = 18; KM_PDE1_CaM_cAMP = 4.6; kcat_PDE2_cAMP = 18; KM_PDE2_cAMP = 39.7; kcat_PDE2_p_cAMP = 20; KM_PDE2_p_cAMP = 19.841; kcat_PP1_act_CaMKII_Thr286p_CaM = 0.35; KM_PP1_act_CaMKII_Thr286p_CaM = 5.1
kcat_PP1_act_CaMKII_Thr286 = 0.35; KM_PP1_act_CaMKII_Thr286 = 5.1; kcat_PP1_act_CaMKII_Thr286_305 = 0.35; KM_PP1_act_CaMKII_Thr286_305 = 5.1; kcat_PP1_act_CaMKII_Thr306 = 0.35; KM_PP1_act_CaMKII_Thr306 = 5.1; kcat_PP1_act_GluR_831p_845p = 1; KM_PP1_act_GluR_831p_845p = 100; kcat_PP1_act_GluR_845p = 3; KM_PP1_act_GluR_845p = 100; kcat_PP1_act_GluR_I_831p_845p = 1; KM_PP1_act_GluR_I_831p_845p = 100
kcat_PP1_act_GluR_I_845p = 3; KM_PP1_act_GluR_I_845p = 100; kcat_PP2A_PKA_D75 = 6.7; KM_PP2A_PKA_D75 = 0.37; kcat_PP2A_PKA_D34_75 = 6.7; KM_PP2A_PKA_D34_75 = 0.37; kcat_PP2A_PKA_D75_137 = 6.7; KM_PP2A_PKA_D75_137 = 0.37; kcat_PP2A_PKA_D34_75_137 = 6.7; KM_PP2A_PKA_D34_75_137 = 0.37; kcat_PP2A_PKA_GluR_831p_845p = 1; KM_PP2A_PKA_GluR_831p_845p = 30
kcat_PP2A_PKA_GluR_845p = 3; KM_PP2A_PKA_GluR_845p = 30; kcat_PP2A_PKA_GluR_I_831p_845p = 1; KM_PP2A_PKA_GluR_I_831p_845p = 30; kcat_PP2A_PKA_GluR_I_845p = 3; KM_PP2A_PKA_GluR_I_845p = 30; kcat_PP2A_Ca_D75 = 6.7; KM_PP2A_Ca_D75 = 0.372; kcat_PP2A_Ca_D34_75 = 6.7; KM_PP2A_Ca_D34_75 = 0.372; kcat_PP2A_Ca_D75_137 = 6.7; KM_PP2A_Ca_D75_137 = 0.372
kcat_PP2A_Ca_D34_75_137 = 6.7; KM_PP2A_Ca_D34_75_137 = 0.372; kcat_PP2A_Ca_GluR_831p_845p = 1; KM_PP2A_Ca_GluR_831p_845p = 30; kcat_PP2A_Ca_GluR_845p = 3; KM_PP2A_Ca_GluR_845p = 30; kcat_PP2A_Ca_GluR_I_831p_845p = 1; KM_PP2A_Ca_GluR_I_831p_845p = 30; kcat_PP2A_Ca_GluR_I_845p = 3; KM_PP2A_Ca_GluR_I_845p = 30; kcat_CaM_Ca2_CaNAB_Ca4_D34 = 6.8; KM_CaM_Ca2_CaNAB_Ca4_D34 = 0.0136
kcat_CaM_Ca2_CaNAB_Ca4_D34_75 = 6.8; KM_CaM_Ca2_CaNAB_Ca4_D34_75 = 0.0136; kcat_CaM_Ca2_CaNAB_Ca4_D34_137 = 2; KM_CaM_Ca2_CaNAB_Ca4_D34_137 = 0.0136; kcat_CaM_Ca2_CaNAB_Ca4_D34_75_137 = 2; KM_CaM_Ca2_CaNAB_Ca4_D34_75_137 = 0.0136; kcat_CaM_Ca2_CaNAB_Ca4_PP1_D34 = 6.8; KM_CaM_Ca2_CaNAB_Ca4_PP1_D34 = 0.0136; kcat_CaM_Ca2_CaNAB_Ca4_PP1_D34_75 = 6.8; KM_CaM_Ca2_CaNAB_Ca4_PP1_D34_75 = 0.0136; kcat_CaM_Ca2_CaNAB_Ca4_PP1_D34_137 = 2; KM_CaM_Ca2_CaNAB_Ca4_PP1_D34_137 = 0.0136
kcat_CaM_Ca2_CaNAB_Ca4_PP1_D34_75_137 = 2; KM_CaM_Ca2_CaNAB_Ca4_PP1_D34_75_137 = 0.0136; kcat_CaM_Ca2_CaNAB_Ca4_I1_p = 3; KM_CaM_Ca2_CaNAB_Ca4_I1_p = 4; kcat_CaM_Ca2_CaNAB_Ca4_PP1_I1_p = 1.4; KM_CaM_Ca2_CaNAB_Ca4_PP1_I1_p = 5; kcat_CaM_Ca2_CaNAB_Ca4_CK1p = 6; KM_CaM_Ca2_CaNAB_Ca4_CK1p = 2; kcat_CaM_Ca3_CaNAB_Ca4_D34 = 6.8; KM_CaM_Ca3_CaNAB_Ca4_D34 = 0.0136; kcat_CaM_Ca3_CaNAB_Ca4_D34_75 = 6.8; KM_CaM_Ca3_CaNAB_Ca4_D34_75 = 0.0136
kcat_CaM_Ca3_CaNAB_Ca4_D34_137 = 2; KM_CaM_Ca3_CaNAB_Ca4_D34_137 = 0.0136; kcat_CaM_Ca3_CaNAB_Ca4_D34_75_137 = 2; KM_CaM_Ca3_CaNAB_Ca4_D34_75_137 = 0.0136; kcat_CaM_Ca3_CaNAB_Ca4_PP1_D34 = 6.8; KM_CaM_Ca3_CaNAB_Ca4_PP1_D34 = 0.0136; kcat_CaM_Ca3_CaNAB_Ca4_PP1_D34_75 = 6.8; KM_CaM_Ca3_CaNAB_Ca4_PP1_D34_75 = 0.0136; kcat_CaM_Ca3_CaNAB_Ca4_PP1_D34_137 = 2; KM_CaM_Ca3_CaNAB_Ca4_PP1_D34_137 = 0.0136; kcat_CaM_Ca3_CaNAB_Ca4_PP1_D34_75_137 = 2; KM_CaM_Ca3_CaNAB_Ca4_PP1_D34_75_137 = 0.0136
kcat_CaM_Ca3_CaNAB_Ca4_I1_p = 3; KM_CaM_Ca3_CaNAB_Ca4_I1_p = 4; kcat_CaM_Ca3_CaNAB_Ca4_PP1_I1_p = 1.4; KM_CaM_Ca3_CaNAB_Ca4_PP1_I1_p = 5; kcat_CaM_Ca3_CaNAB_Ca4_CK1p = 6; KM_CaM_Ca3_CaNAB_Ca4_CK1p = 2; kcat_CaM_Ca4_CaNAB_Ca4_D34 = 6.8; KM_CaM_Ca4_CaNAB_Ca4_D34 = 0.0136; kcat_CaM_Ca4_CaNAB_Ca4_D34_75 = 6.8; KM_CaM_Ca4_CaNAB_Ca4_D34_75 = 0.0136; kcat_CaM_Ca4_CaNAB_Ca4_D34_137 = 2; KM_CaM_Ca4_CaNAB_Ca4_D34_137 = 0.0136
kcat_CaM_Ca4_CaNAB_Ca4_D34_75_137 = 2; KM_CaM_Ca4_CaNAB_Ca4_D34_75_137 = 0.0136; kcat_CaM_Ca4_CaNAB_Ca4_PP1_D34 = 6.8; KM_CaM_Ca4_CaNAB_Ca4_PP1_D34 = 0.0136; kcat_CaM_Ca4_CaNAB_Ca4_PP1_D34_75 = 6.8; KM_CaM_Ca4_CaNAB_Ca4_PP1_D34_75 = 0.0136; kcat_CaM_Ca4_CaNAB_Ca4_PP1_D34_137 = 2; KM_CaM_Ca4_CaNAB_Ca4_PP1_D34_137 = 0.0136; kcat_CaM_Ca4_CaNAB_Ca4_PP1_D34_75_137 = 2; KM_CaM_Ca4_CaNAB_Ca4_PP1_D34_75_137 = 0.0136; kcat_CaM_Ca4_CaNAB_Ca4_I1_p = 3; KM_CaM_Ca4_CaNAB_Ca4_I1_p = 4
kcat_CaM_Ca4_CaNAB_Ca4_PP1_I1_p = 1.4; KM_CaM_Ca4_CaNAB_Ca4_PP1_I1_p = 5; kcat_CaM_Ca4_CaNAB_Ca4_CK1p = 6; KM_CaM_Ca4_CaNAB_Ca4_CK1p = 2; kcat_tot_CaM_CAMKII_CaMKII_CaM = 0.5; KM_tot_CaM_CAMKII_CaMKII_CaM = 113.6; kcat_tot_CaM_CAMKII_CaMKII_Thr286 = 6; KM_tot_CaM_CAMKII_CaMKII_Thr286 = 113.6; kcat_tot_autonomous_CaMKII_CaMKII_CaM = 0.5; KM_tot_autonomous_CaMKII_CaMKII_CaM = 175; kcat_tot_autonomous_CaMKII_CaMKII_Thr286 = 6; KM_tot_autonomous_CaMKII_CaMKII_Thr286 = 175
kcat_CaMKII_act_GluR_845p = 1; KM_CaMKII_act_GluR_845p = 150; kcat_CaMKII_act_GluR_I_845p = 1; KM_CaMKII_act_GluR_I_845p = 150; kcat_CK1p_D = 3; KM_CK1p_D = 3.4; kcat_CK1p_D34 = 3; KM_CK1p_D34 = 3.4; kcat_CK1p_D75 = 3; KM_CK1p_D75 = 3.4; kcat_CK1p_D34_75 = 3; KM_CK1p_D34_75 = 3.4
kcat_CK1p_CDK5 = 4; KM_CK1p_CDK5 = 0.6; kcat_CDK5p_D = 3; KM_CDK5p_D = 4; kcat_CDK5p_D34 = 3; KM_CDK5p_D34 = 4; kcat_CDK5p_D137 = 3; KM_CDK5p_D137 = 4; kcat_CDK5p_D34_137 = 3; KM_CDK5p_D34_137 = 4; kcat_PP2C_D137 = 1; KM_PP2C_D137 = 3
kcat_PP2C_D34_137 = 1; KM_PP2C_D34_137 = 3; kcat_PP2C_D75_137 = 1; KM_PP2C_D75_137 = 3; kcat_PP2C_D34_75_137 = 1; KM_PP2C_D34_75_137 = 3; kf_D1R__DA = 1.11; kb_D1R__DA = 10; kf_D1R_Gs__DA = 3.33; kb_D1R_Gs__DA = 10; kf_D1R__Gs_GDP = 0.06; kb_D1R__Gs_GDP = 0.0003
kf_D1R_DA__Gs_GDP = 0.6; kb_D1R_DA__Gs_GDP = 0.001; kf_D1R_DA_Gs = 20; kb_D1R_DA_Gs = 0; kf_Gs_GTP = 10; kb_Gs_GTP = 0; kf_Gsa_GDP__bc = 100; kb_Gsa_GDP__bc = 0; kf_AC__Ca = 1; kb_AC__Ca = 0.9; kf_AC__Gsa_GTP = 38.5; kb_AC__Gsa_GTP = 50
kf_AC_Ca__Gsa_GTP = 19.2; kb_AC_Ca__Gsa_GTP = 25; kf_AC_Gsa__ATP = 0.128; kb_AC_Gsa__ATP = 0.261; kf_ACGsa_Ca__ATP = 0.06; kb_ACGsa_Ca__ATP = 0.131; kf_AC_Gsa_ATP = 28.46; kb_AC_Gsa_ATP = 0.259; kf_ACGsa_Ca_ATP = 14.23; kb_ACGsa_Ca_ATP = 0.13; kf_PDE1__CaM = 0.1; kb_PDE1__CaM = 1
kf_PDE2_p = 0.1; kb_PDE2_p = 0; kf_R2C2__cAMP = 0.035; kb_R2C2__cAMP = 0.06; kf_R2C2_cAMP2__cAMP = 0.27; kb_R2C2_cAMP2__cAMP = 0.28; kf_R2C2_cAMP4 = 0.05; kb_R2C2_cAMP4 = 0.085; kf_PKA_act__D75 = 4.6; kb_PKA_act__D75 = 2.4; kf_PKA_act__D75_137 = 4.6; kb_PKA_act__D75_137 = 2.4
kf_PP1_I1 = 1; kb_PP1_I1 = 0; kf_PP1_act__I1_p = 150; kb_PP1_act__I1_p = 0.1; kf_PP1_act__D34 = 100; kb_PP1_act__D34 = 0.2; kf_PP1_act__D34_75 = 100; kb_PP1_act__D34_75 = 0.2; kf_PP1_act__D34_137 = 100; kb_PP1_act__D34_137 = 0.2; kf_PP1_act__D34_75_137 = 100; kb_PP1_act__D34_75_137 = 0.2
kf_PP1_D = 10; kb_PP1_D = 0; kf_PP1_D75 = 10; kb_PP1_D75 = 0; kf_PP1_D137 = 10; kb_PP1_D137 = 0; kf_PP1_D75_137 = 10; kb_PP1_D75_137 = 0; kf_PP2A_B1__Ca = 0.082; kb_PP2A_B1__Ca = 2; kf_PP2A_B2p = 8.3; kb_PP2A_B2p = 0
kf_PP2A__PP2A_B2p = 7.4; kb_PP2A__PP2A_B2p = 6.8; kf_PP2A__PP2A_B1_2Ca = 1; kb_PP2A__PP2A_B1_2Ca = 0.12; kf_Ca__CaNAB = 10008; kb_Ca__CaNAB = 1; kf_Ca__CaNAB_Ca2 = 3.6; kb_Ca__CaNAB_Ca2 = 1; kf_CaM_Ca2__CaNAB_Ca4 = 0.24; kb_CaM_Ca2__CaNAB_Ca4 = 1; kf_CaM_Ca3__CaNAB_Ca4 = 22.38; kb_CaM_Ca3__CaNAB_Ca4 = 1
kf_CaM_Ca4__CaNAB_Ca4 = 600; kb_CaM_Ca4__CaNAB_Ca4 = 1; kf_CaMKII = 0.003; kb_CaMKII = 0; kf_CaMKII__CaM = 50; kb_CaMKII__CaM = 5; kf_CaMKII_Thr286__CaM = 1000; kb_CaMKII_Thr286__CaM = 0.1; kf_CaM__Ca = 72; kb_CaM__Ca = 72; kf_CaM_Ca2__Ca = 3.6; kb_CaM_Ca2__Ca = 10
kf_CaM_Ca3__Ca = 0.465; kb_CaM_Ca3__Ca = 10; kf_GluR = 0.0008; kb_GluR = 0; kf_IR__Anchor = 0.018; kb_IR__Anchor = 1; kf_GluR_I = 1; kb_GluR_I = 0.018; kf_GluR_I_845p = 2e-05; kb_GluR_I_845p = 0; kf_GluR_I_831p_845p = 2e-05; kb_GluR_I_831p_845p = 0
kf_CK1 = 1.54; kb_CK1 = 0; kf_CDK5p = 0.9; kb_CDK5p = 0; tau_Ca = 0.1; Ca_basal = 0.06; Ca_stim = 5; tau_DA = 0.1; DA_basal = 0.01; DA_stim = 1

Initial assignments
- DA = DA_basal
- Ca = Ca_basal